MKKS: pathway-derived functional interactions
Reactome functional interaction network. Organism: Homo sapiens.

- MKKS acts on [activation] BBIP1, BBS1, BBS2, BBS4, BBS5, BBS7, BBS9, TTC8.
- MKKS is acted on by [expression control] NR3C1, YY1.
- MKKS is functionally linked, without direction, to [same complex] BBS10, BBS12, CCT2, CCT3, CCT4, CCT5, CCT8, TCP1.